Curated chemical-gene interactions, Comparative Toxicogenomics Database
Organism: Spodoptera frugiperda

Effects on cell and tissue processes:
- the compound results in increased regulation of action potential firing rate, in Ganglia, Invertebrate (PMID 32828370)

Compound: Permethrin (MeSH D026023)
